RHEA:13545: trimethyltridecatetraene synthase

Enzyme classification: EC 1.14.14.58, trimethyltridecatetraene synthase
Equation: (6E,10E)-geranyllinalool + reduced [NADPH--hemoprotein reductase] + O2 = (3E,7E)-4,8,12-trimethyltrideca 1,3,7,11-tetraene + but-3-en-2-one + oxidized [NADPH--hemoprotein reductase] + 2 H2O + H(+)
Participants:
- (6E,10E)-geranyllinalool [geranyllinalool]: CHEBI:74299; formula C20H34O, charge 0; SMILES C=CC(C)(O)CC/C=C(\C)CC/C=C(\C)CCC=C(C)C
- reduced [NADPH--hemoprotein reductase]: GENERIC:11964; reactive part FMNH2 (CHEBI:57618)
- O2 [dioxygen]: CHEBI:15379; formula O2, charge 0; SMILES O=O
- (3E,7E)-4,8,12-trimethyltrideca 1,3,7,11-tetraene [4,8,12-trimethyltrideca 1,3,7,11-tetraene]: CHEBI:74322; formula C16H26, charge 0; SMILES C=C/C=C(\C)CC/C=C(\C)CCC=C(C)C
- but-3-en-2-one [buten-2-one]: CHEBI:48058; formula C4H6O, charge 0; SMILES C=CC(C)=O
- oxidized [NADPH--hemoprotein reductase]: GENERIC:11965; reactive part FMN (CHEBI:58210)
- H(+) [hydron]: CHEBI:15378; formula H, charge 1; SMILES [H+]
- 2 x H2O [water]: CHEBI:15377; formula H2O, charge 0; SMILES O
Reaction SMILES (left to right): C=CC(C)(O)CC/C=C(\C)CC/C=C(\C)CCC=C(C)C.CC1=C(C)C=C2C(=C1)NC1=C(NC(=O)NC1=O)N2C[C@H](O)[C@H](O)[C@H](O)COP(=O)([O-])[O-].O=O>>C=C/C=C(\C)CC/C=C(\C)CCC=C(C)C.C=CC(C)=O.CC1=C(C)C=C2C(=C1)/N=C1/C(=O)[N-]C(=O)N=C1N2C[C@H](O)[C@H](O)[C@H](O)COP(=O)([O-])[O-].[H]O[H].[H]O[H].[H+]
Status: approved, chemically balanced.
Gene Ontology function: GO:0097007 4,8,12-trimethyltrideca-1,3,7,11-tetraene synthase activity
Cross-references: MetaCyc RXN-8620; KEGG R10562

Enzymes curated in Swiss-Prot (3 proteins, 2 organisms):
- Arabidopsis thaliana (Mouse-ear cress): CYP82G1, Dimethylnonatriene synthase (Q9LSF8; experimental; PMID:21088219)
- Zea mays (Maize): CYP92C6, Trimethyltridecatetraene synthase (A0A1D6F9Y9; physiological direction left-to-right; experimental; PMID:27662898); CYP92C5, Dimethylnonatriene synthase (A0A1D6HSP4; physiological direction left-to-right; experimental; PMID:27662898)

Literature: PMID:21088219, PMID:27662898
